Pathway figure: Abl Tyrosine Kinases in T-cell signaling
Paper: Abl Tyrosine Kinases in T-cell signaling. Jing Jin Gu, et al. Immunol Rev. ;228(1):170-183. PMC2678244, F1
Candidate Homo sapiens genes, from OCR of the figure and alias matching: APC, LCK, ITK, VAV1, DOCK2, RAC1, PLCG1, ZAP70

Caption: Abl kinases are activated in response to TCR stimulation in a pathway that requires Lck kinase activity. The activated Abl kinases promote the phosphorylation of ZAP-70 and LAT leading to activation of IL-2 transcription. Abl kinases also regulate actin polymerization through the Abi/Wave complex and HS1. The Wave complex promotes actin polymerization downstream of activated Rac leading to Arp2/3-mediated actin polymerization. The role of Abi and Wave phosphorylation by Abl is unclear. HS1 is also phosphorylated by Abl and regulates F-actin stabilization.
